iS_1188: Transport, Inner Membrane (part 2 of 2)
Organism: Shigella flexneri 2a str. 2457T
296 reactions and 194 genes.

- ATP [cytosol] + H2O [cytosol] + L-Methionine Sulfoxide [periplasm] → ADP [cytosol] + H+ [cytosol] + L-Methionine Sulfoxide [cytosol] + Phosphate [cytosol]. L-methionine S-oxide transport via ABC system (periplasm), no gene assigned. MetaNetX MNXR101482.
- ATP [cytosol] + H2O [cytosol] + L-methionine-R-sulfoxide [periplasm] → ADP [cytosol] + H+ [cytosol] + L-methionine-R-sulfoxide [cytosol] + Phosphate [cytosol]. L-methionine R-oxide transport via ABC system (periplasm), no gene assigned. MetaNetX MNXR138592.
- ATP [cytosol] + H2O [cytosol] + Maltotetraose [periplasm] → ADP [cytosol] + H+ [cytosol] + Maltotetraose [cytosol] + Phosphate [cytosol]. Maltotetraose transport via ABC system (periplasm) (EC 3.6.3), encoded by malE [S3560] and malF [S3559] and malG [S3558] and malK [S3561]. MetaNetX MNXR101360.
- ATP [cytosol] + D-Glucose [periplasm] + H2O [cytosol] → ADP [cytosol] + D-Glucose [cytosol] + H+ [cytosol] + Phosphate [cytosol]. D-glucose transport via ABC system (periplasm) (EC 3.6.3.17), encoded by mglA [S2363] and mglB [S2364] and mglC [S2362]. MetaNetX MNXR100236.
- ATP [cytosol] + H2O [cytosol] + Maltose [periplasm] → ADP [cytosol] + H+ [cytosol] + Maltose [cytosol] + Phosphate [cytosol]. Maltose transport via ABC system (periplasm) (EC 3.6.3.19), encoded by malE [S3560] and malF [S3559] and malG [S3558] and malK [S3561]. Rhea 22134, 22135; MetaNetX MNXR101362.
- Maltose [periplasm] + Phosphoenolpyruvate [cytosol] → Maltose 6'-phosphate [cytosol] + Pyruvate [cytosol]. Maltose transport via PEP:Pyr PTS (periplasm), encoded by crr [S2618] and malX [S1778] and ptsH [S2616] and ptsI [S2617]. MetaNetX MNXR101363.
- ATP [cytosol] + H2O [cytosol] + L-Methionine [periplasm] → ADP [cytosol] + H+ [cytosol] + L-Methionine [cytosol] + Phosphate [cytosol]. L-methionine transport via ABC system (periplasm), encoded by yaeE [S0191] and abc [S0192] and yaeC [S0190]. Rhea 29780, 29779; MetaNetX MNXR101489.
- D-Glucose [periplasm] + Phosphoenolpyruvate [cytosol] → D-Glucose 6-phosphate [cytosol] + Pyruvate [cytosol]. D-glucose transport via PEP:Pyr PTS (periplasm), encoded by (crr [S2618] and malX [S1778] and ptsH [S2616] and ptsI [S2617]) or (crr [S2618] and ptsG [S1185] and ptsH [S2616] and ptsI [S2617]) or (manX [S1526] and manY [S1525] and manZ [S1524] and ptsH [S2616] and ptsI [S2617]). MetaNetX MNXR100237.
- D-Mannose 6-phosphate [periplasm] + 2 Phosphate [cytosol] → D-Mannose 6-phosphate [cytosol] + 2 Phosphate [periplasm]. Mannose-6-phosphate transport via phosphate antiport (periplasm), encoded by uhpT [S3973]. MetaNetX MNXR101384.
- D-Glucose [periplasm] + H+ [periplasm] → D-Glucose [cytosol] + H+ [cytosol]. D-glucose transport in via proton symport (periplasm), encoded by galP [S3138]. MetaNetX MNXR100238.
- 2(alpha-D-Mannosyl)-D-glycerate [periplasm] + Phosphoenolpyruvate [cytosol] → 2(alpha-D-Mannosyl-6-phosphate)-D-glycerate [cytosol] + Pyruvate [cytosol]. 2-O-alpha-mannosyl-D-glycerate transport via PEP:Pyr PTS (periplasm), encoded by hrsA [S0579] and ptsH [S2616] and ptsI [S2617]. MetaNetX MNXR101394.
- D-Mannose [periplasm] + Phosphoenolpyruvate [cytosol] → D-Mannose 6-phosphate [cytosol] + Pyruvate [cytosol]. D-mannose transport via PEP:Pyr PTS (periplasm), encoded by manX [S1526] and manY [S1525] and manZ [S1524] and ptsH [S2616] and ptsI [S2617]. MetaNetX MNXR101401.
- H+ [periplasm] + Hexanoate (n-C6:0) [periplasm] ⇌ H+ [cytosol] + Hexanoate (n-C6:0) [cytosol]. Hexanoate transport via proton symport, reversible (periplasm), no gene assigned. MetaNetX MNXR100622.
- D-Mannitol [periplasm] + Phosphoenolpyruvate [cytosol] → D-Mannitol 1-phosphate [cytosol] + Pyruvate [cytosol]. Mannitol transport via PEP:Pyr PTS (periplasm), encoded by mtlA [S4135] and ptsH [S2616] and ptsI [S2617]. MetaNetX MNXR101677.
- ATP [cytosol] + L-Glutamine [periplasm] + H2O [cytosol] → ADP [cytosol] + L-Glutamine [cytosol] + H+ [cytosol] + Phosphate [cytosol]. L-glutamine transport via ABC system (periplasm) (EC 3.6.3.21), encoded by glnH [S0804] and glnP [S0803] and glnQ [S0802]. Rhea 29895, 29897; MetaNetX MNXR100258.
- H+ [periplasm] + Manganese [periplasm] → H+ [cytosol] + Manganese [cytosol]. Manganese (Mn+2) transport in via proton symport (periplasm), encoded by mntH [S2597]. Rhea 29007, 29010; MetaNetX MNXR101681.
- ATP [cytosol] + H2O [cytosol] + Methanesulfonate [periplasm] → ADP [cytosol] + H+ [cytosol] + Methanesulfonate [cytosol] + Phosphate [cytosol]. Methanesulfonate transport via ABC system (periplasm), encoded by ycbO [S1000] and ycbE [S0994] and ssuC. MetaNetX MNXR101741.
- Nicotinate [periplasm] → Nicotinate [cytosol]. Nicotinic acid uptake (periplasm), no gene assigned. MetaNetX MNXR101808.
- NMN [periplasm] → NMN [cytosol]. NMN permease (periplasm), encoded by pnuC [S0561]. Rhea 28485, 28483; MetaNetX MNXR101972.
- H2O [cytosol] + NMN [periplasm] → H+ [cytosol] + Nicotinamide [cytosol] + Alpha-D-Ribose 5-phosphate [cytosol]. NMN transport via NMN glycohydrolase (periplasm) (EC 3.2.2.14), no gene assigned. MetaNetX MNXR101974.
- Quinate [periplasm] ⇌ Quinate [cytosol]. Quinate transport (periplasm), no gene assigned. Rhea 35197, 35195; MetaNetX MNXR103397.
- 2 H+ [periplasm] + Orotate [periplasm] → 2 H+ [cytosol] + Orotate [cytosol]. Orotate transport via proton symport (2 H) (periplasm), encoded by dctA [S4207]. Rhea 29349, 29348; MetaNetX MNXR102229.
- ATP [cytosol] + H2O [cytosol] + 1,2-didodecanoyl-sn-glycerol 3-phosphate [cytosol] → ADP [cytosol] + H+ [cytosol] + 1,2-didodecanoyl-sn-glycerol 3-phosphate [periplasm] + Phosphate [cytosol]. Phosphatidate transport via ABC system (n-C12:0, periplasm), encoded by msbA [S0974]. MetaNetX MNXR102304.
- ATP [cytosol] + H2O [cytosol] + Phosphatidylglycerol (dihexadec-9-enoyl, n-C16:1) [cytosol] → ADP [cytosol] + H+ [cytosol] + Phosphatidylglycerol (dihexadec-9-enoyl, n-C16:1) [periplasm] + Phosphate [cytosol]. Phosphatidylglycerol transport via ABC system (n-C16:1, periplasm), encoded by msbA [S0974]. MetaNetX MNXR102520.
- ATP [cytosol] + H2O [cytosol] + Phosphatidylglycerol (dioctadecanoyl, n-C18:0) [cytosol] → ADP [cytosol] + H+ [cytosol] + Phosphatidylglycerol (dioctadecanoyl, n-C18:0) [periplasm] + Phosphate [cytosol]. Phosphatidylglycerol transport via ABC system (n-C18:0, periplasm), encoded by msbA [S0974]. MetaNetX MNXR102521.
- ATP [cytosol] + H2O [cytosol] + 1,2-ditetradecanoyl-sn-glycerol 3-phosphate [cytosol] → ADP [cytosol] + H+ [cytosol] + 1,2-ditetradecanoyl-sn-glycerol 3-phosphate [periplasm] + Phosphate [cytosol]. Phosphatidate transport via ABC system (n-C14:0, periplasm), encoded by msbA [S0974]. MetaNetX MNXR102305.
- ATP [cytosol] + H2O [cytosol] + 1,2-ditetradec-7-enoyl-sn-glycerol 3-phosphate [cytosol] → ADP [cytosol] + H+ [cytosol] + 1,2-ditetradec-7-enoyl-sn-glycerol 3-phosphate [periplasm] + Phosphate [cytosol]. Phosphatidate transport via ABC system (n-C14:1, periplasm), encoded by msbA [S0974]. MetaNetX MNXR102306.
- ATP [cytosol] + H2O [cytosol] + 1,2-dihexadecanoyl-sn-glycerol 3-phosphate [cytosol] → ADP [cytosol] + H+ [cytosol] + 1,2-dihexadecanoyl-sn-glycerol 3-phosphate [periplasm] + Phosphate [cytosol]. Phosphatidate transport via ABC system (n-C16:0, periplasm), encoded by msbA [S0974]. MetaNetX MNXR102307.
- ATP [cytosol] + H2O [cytosol] + 1,2-dihexadec-9-enoyl-sn-glycerol 3-phosphate [cytosol] → ADP [cytosol] + H+ [cytosol] + 1,2-dihexadec-9-enoyl-sn-glycerol 3-phosphate [periplasm] + Phosphate [cytosol]. Phosphatidate transport via ABC system (n-C16:1, periplasm), encoded by msbA [S0974]. MetaNetX MNXR102308.
- ATP [cytosol] + H2O [cytosol] + Phosphatidylglycerol (dioctadec-11-enoyl, n-C18:1) [cytosol] → ADP [cytosol] + H+ [cytosol] + Phosphatidylglycerol (dioctadec-11-enoyl, n-C18:1) [periplasm] + Phosphate [cytosol]. Phosphatidylglycerol transport via ABC system (n-C18:1, periplasm), encoded by msbA [S0974]. MetaNetX MNXR102524.
- ATP [cytosol] + H2O [cytosol] + 1,2-dioctadecanoyl-sn-glycerol 3-phosphate [cytosol] → ADP [cytosol] + H+ [cytosol] + 1,2-dioctadecanoyl-sn-glycerol 3-phosphate [periplasm] + Phosphate [cytosol]. Phosphatidate transport via ABC system (n-C18:0, periplasm), encoded by msbA [S0974]. MetaNetX MNXR102309.
- ATP [cytosol] + H2O [cytosol] + 1,2-dioctadec-11-enoyl-sn-glycerol 3-phosphate [cytosol] → ADP [cytosol] + H+ [cytosol] + 1,2-dioctadec-11-enoyl-sn-glycerol 3-phosphate [periplasm] + Phosphate [cytosol]. Phosphatidate transport via ABC system (n-C18:1, periplasm), encoded by msbA [S0974]. MetaNetX MNXR102310.
- H+ [periplasm] + Phenylacetaldehyde [periplasm] ⇌ H+ [cytosol] + Phenylacetaldehyde [cytosol]. Phenylacetaldehyde reversible transport via proton symport (periplasm), no gene assigned. MetaNetX MNXR102313.
- ATP [cytosol] + H2O [cytosol] + Phosphatidylglycerophosphate (didodecanoyl, n-C12:0) [cytosol] → ADP [cytosol] + H+ [cytosol] + Phosphatidylglycerophosphate (didodecanoyl, n-C12:0) [periplasm] + Phosphate [cytosol]. Phosphatidylglycerophosphate transport via ABC system (n-C12:0, periplasm), encoded by msbA [S0974]. MetaNetX MNXR102550.
- ATP [cytosol] + H2O [cytosol] + Phosphatidylglycerophosphate (ditetradecanoyl, n-C14:0) [cytosol] → ADP [cytosol] + H+ [cytosol] + Phosphatidylglycerophosphate (ditetradecanoyl, n-C14:0) [periplasm] + Phosphate [cytosol]. Phosphatidylglycerophosphate transport via ABC system (n-C14:0, periplasm), encoded by msbA [S0974]. MetaNetX MNXR102551.
- ATP [cytosol] + H2O [cytosol] + Phosphatidylglycerophosphate (ditetradec-7-enoyl, n-C14:1) [cytosol] → ADP [cytosol] + H+ [cytosol] + Phosphatidylglycerophosphate (ditetradec-7-enoyl, n-C14:1) [periplasm] + Phosphate [cytosol]. Phosphatidylglycerophosphate transport via ABC system (n-C14:1, periplasm), encoded by msbA [S0974]. MetaNetX MNXR102552.
- ATP [cytosol] + H2O [cytosol] + Phosphatidylglycerophosphate (dihexadecanoyl, n-C16:0) [cytosol] → ADP [cytosol] + H+ [cytosol] + Phosphatidylglycerophosphate (dihexadecanoyl, n-C16:0) [periplasm] + Phosphate [cytosol]. Phosphatidylglycerophosphate transport via ABC system (n-C16:0, periplasm), encoded by msbA [S0974]. MetaNetX MNXR102553.
- ATP [cytosol] + H2O [cytosol] + Phosphatidylglycerophosphate (dihexadec-9-enoyl, n-C16:1) [cytosol] → ADP [cytosol] + H+ [cytosol] + Phosphatidylglycerophosphate (dihexadec-9-enoyl, n-C16:1) [periplasm] + Phosphate [cytosol]. Phosphatidylglycerophosphate transport via ABC system (n-C16:1, periplasm), encoded by msbA [S0974]. MetaNetX MNXR102554.
- ATP [cytosol] + H2O [cytosol] + Phosphatidylglycerophosphate (dioctadecanoyl, n-C18:0) [cytosol] → ADP [cytosol] + H+ [cytosol] + Phosphatidylglycerophosphate (dioctadecanoyl, n-C18:0) [periplasm] + Phosphate [cytosol]. Phosphatidylglycerophosphate transport via ABC system (n-C18:0, periplasm), encoded by msbA [S0974]. MetaNetX MNXR102555.
- ATP [cytosol] + H2O [cytosol] + Phosphatidylglycerophosphate (dioctadec-11-enoyl, n-C18:1) [cytosol] → ADP [cytosol] + H+ [cytosol] + Phosphatidylglycerophosphate (dioctadec-11-enoyl, n-C18:1) [periplasm] + Phosphate [cytosol]. Phosphatidylglycerophosphate transport via ABC system (n-C18:1, periplasm), encoded by msbA [S0974]. MetaNetX MNXR102558.
- ATP [cytosol] + H2O [cytosol] + Phosphatidylethanolamine (didodecanoyl, n-C12:0) [cytosol] → ADP [cytosol] + H+ [cytosol] + Phosphatidylethanolamine (didodecanoyl, n-C12:0) [periplasm] + Phosphate [cytosol]. Phosphatidylethanolamine transport via ABC system (n-C12:0, periplasm), encoded by msbA [S0974]. MetaNetX MNXR102441.
- ATP [cytosol] + H2O [cytosol] + Phosphatidylethanolamine (ditetradecanoyl, n-C14:0) [cytosol] → ADP [cytosol] + H+ [cytosol] + Phosphatidylethanolamine (ditetradecanoyl, n-C14:0) [periplasm] + Phosphate [cytosol]. Phosphatidylethanolamine transport via ABC system (n-C14:0, periplasm), encoded by msbA [S0974]. MetaNetX MNXR102442.
- ATP [cytosol] + H2O [cytosol] + Phosphatidylethanolamine (ditetradec-7-enoyl, n-C14:1) [cytosol] → ADP [cytosol] + H+ [cytosol] + Phosphatidylethanolamine (ditetradec-7-enoyl, n-C14:1) [periplasm] + Phosphate [cytosol]. Phosphatidylethanolamine transport via ABC system (n-C14:1, periplasm), encoded by msbA [S0974]. MetaNetX MNXR102443.
- ATP [cytosol] + H2O [cytosol] + Phosphatidylethanolamine (dihexadecanoyl, n-C16:0) [cytosol] → ADP [cytosol] + H+ [cytosol] + Phosphatidylethanolamine (dihexadecanoyl, n-C16:0) [periplasm] + Phosphate [cytosol]. Phosphatidylethanolamine transport via ABC system (n-C16:0, periplasm), encoded by msbA [S0974]. MetaNetX MNXR102444.
- ATP [cytosol] + H2O [cytosol] + Phosphatidylethanolamine (dihexadec-9enoyl, n-C16:1) [cytosol] → ADP [cytosol] + H+ [cytosol] + Phosphatidylethanolamine (dihexadec-9enoyl, n-C16:1) [periplasm] + Phosphate [cytosol]. Phosphatidylethanolamine transport via ABC system (n-C16:1, periplasm), encoded by msbA [S0974]. MetaNetX MNXR102445.
- ATP [cytosol] + H2O [cytosol] + Protoheme [cytosol] → ADP [cytosol] + H+ [cytosol] + Protoheme [periplasm] + Phosphate [cytosol]. Protoheme transport via ABC system (periplasm) (EC 3.6.3.41), encoded by ccmA [S2415] and ccmB [S2414] and ccmC [S2413] and ccmD [S2412] and ccmE [S2411]. Rhea 19261, 19262; MetaNetX MNXR102624.
- ATP [cytosol] + H2O [cytosol] + Phosphatidylethanolamine (dioctadecanoyl, n-C18:0) [cytosol] → ADP [cytosol] + H+ [cytosol] + Phosphatidylethanolamine (dioctadecanoyl, n-C18:0) [periplasm] + Phosphate [cytosol]. Phosphatidylethanolamine transport via ABC system (n-C18:0, periplasm), encoded by msbA [S0974]. MetaNetX MNXR102450.
- ATP [cytosol] + H2O [cytosol] + Phosphatidylethanolamine (dioctadec-11-enoyl, n-C18:1) [cytosol] → ADP [cytosol] + H+ [cytosol] + Phosphatidylethanolamine (dioctadec-11-enoyl, n-C18:1) [periplasm] + Phosphate [cytosol]. Phosphatidylethanolamine transport via ABC system (n-C18:1, periplasm), encoded by msbA [S0974]. MetaNetX MNXR102459.
- H+ [periplasm] + L-Phenylalanine [periplasm] ⇌ H+ [cytosol] + L-Phenylalanine [cytosol]. L-phenylalanine reversible transport via proton symport (periplasm), encoded by yddG [S1885] or aroP [S0111] or pheP [S0491]. Rhea 28926, 28923; MetaNetX MNXR102635.
- ATP [cytosol] + H2O [cytosol] + Phosphatidylglycerol (didodecanoyl, n-C12:0) [cytosol] → ADP [cytosol] + H+ [cytosol] + Phosphatidylglycerol (didodecanoyl, n-C12:0) [periplasm] + Phosphate [cytosol]. Phosphatidylglycerol transport via ABC system (n-C12:0, periplasm), encoded by msbA [S0974]. MetaNetX MNXR102516.
- ATP [cytosol] + H2O [cytosol] + Phosphatidylglycerol (ditetradecanoyl, n-C14:0) [cytosol] → ADP [cytosol] + H+ [cytosol] + Phosphatidylglycerol (ditetradecanoyl, n-C14:0) [periplasm] + Phosphate [cytosol]. Phosphatidylglycerol transport via ABC system (n-C14:0, periplasm), encoded by msbA [S0974]. MetaNetX MNXR102517.
- ATP [cytosol] + H2O [cytosol] + Phosphatidylglycerol (ditetradec-7-enoyl, n-C14:1) [cytosol] → ADP [cytosol] + H+ [cytosol] + Phosphatidylglycerol (ditetradec-7-enoyl, n-C14:1) [periplasm] + Phosphate [cytosol]. Phosphatidylglycerol transport via ABC system (n-C14:1, periplasm), encoded by msbA [S0974]. MetaNetX MNXR102518.
- ATP [cytosol] + H2O [cytosol] + Phosphatidylglycerol (dihexadecanoyl, n-C16:0) [cytosol] → ADP [cytosol] + H+ [cytosol] + Phosphatidylglycerol (dihexadecanoyl, n-C16:0) [periplasm] + Phosphate [cytosol]. Phosphatidylglycerol transport via ABC system (n-C16:0, periplasm), encoded by msbA [S0974]. MetaNetX MNXR102519.
- ATP [cytosol] + H2O [cytosol] + L-Prolinylglycine [periplasm] → ADP [cytosol] + H+ [cytosol] + Phosphate [cytosol] + L-Prolinylglycine [cytosol]. L-Prolinylglycine (Pro-Gly) transport via ABC system (periplasm), encoded by dppA [S4191] and dppB [S4192] and dppC [S4193] and dppD [S4194] and dppF [S4195]. MetaNetX MNXR103190.
- ATP [cytosol] + H2O [cytosol] + L-Proline [periplasm] → ADP [cytosol] + H+ [cytosol] + Phosphate [cytosol] + L-Proline [cytosol]. L-proline transport via ABC system (periplasm), encoded by proV [S2891] and proW [S2892] and proX [S2893]. Rhea 29816, 29817; MetaNetX MNXR103210.
- H+ [periplasm] + L-Proline [periplasm] ⇌ H+ [cytosol] + L-Proline [cytosol]. L-proline reversible transport via proton symport (periplasm), encoded by proP [S3618]. Rhea 28963, 28964; MetaNetX MNXR103211.
- H+ [periplasm] + Psicoselysine [periplasm] → H+ [cytosol] + Psicoselysine [cytosol]. Psicoselysine transport via proton symport (periplasm), encoded by frlA. MetaNetX MNXR103227.
- Sodium [periplasm] + (R)-Pantothenate [periplasm] → Sodium [cytosol] + (R)-Pantothenate [cytosol]. Pantothenate sodium symporter (periplasm), encoded by panF [S3513]. Rhea 29927, 29930; MetaNetX MNXR103054.
- Propanal [cytosol] ⇌ Propanal [periplasm]. Propanal transport via channel (periplasm), no gene assigned. MetaNetX MNXR103071.
- ATP [cytosol] + H2O [cytosol] + Putrescine [periplasm] → ADP [cytosol] + H+ [cytosol] + Phosphate [cytosol] + Putrescine [cytosol]. Putrescine transport via ABC system (periplasm) (EC 3.6.3.31), encoded by (potF [S0850] and potG [S0851] and potH [S0852] and potI [S0853]) or (potA [S1208] and potB [S1207] and potC [S1206] and potD [S1205]). Rhea 29998, 29996; MetaNetX MNXR103338.
- Ornithine [cytosol] + Putrescine [periplasm] ⇌ Ornithine [periplasm] + Putrescine [cytosol]. Putrescine/ornithine antiporter (periplasm), encoded by potE [S0615]. Rhea 28828, 28830; MetaNetX MNXR103336.
- L-Arginine [periplasm] + Ornithine [cytosol] ⇌ L-Arginine [cytosol] + Ornithine [periplasm]. Arginine/ornithine antiporter (periplasm), encoded by S1758. Rhea 34994, 34993; MetaNetX MNXR95946.
- Agmatine [cytosol] + L-Arginine [periplasm] ⇌ Agmatine [periplasm] + L-Arginine [cytosol]. Arginine/agmatine antiport (periplasm), encoded by yjdE [S3622]. Rhea 29654, 29653; MetaNetX MNXR95938.
- L-Arginine [cytosol] + H+ [periplasm] → L-Arginine [periplasm] + H+ [cytosol]. L-arginine transport out via proton antiport (cytoplasm to periplasm), encoded by yggA [S3108]. MetaNetX MNXR95954.
- L-Arginine [periplasm] + ATP [cytosol] + H2O [cytosol] → ADP [cytosol] + L-Arginine [cytosol] + H+ [cytosol] + Phosphate [cytosol]. L-arginine transport via ABC system (periplasm) (EC 3.6.3.21), encoded by (argT [S2521] and hisM [S2518] and hisP [S2517] and hisQ [S2519]) or (artI [S0859] and artJ [S0856] and artM [S0857] and artP [S0860] and artQ [S0858]). Rhea 29880, 29882; MetaNetX MNXR95952.
- ATP [cytosol] + H2O [cytosol] + Ornithine [periplasm] → ADP [cytosol] + H+ [cytosol] + Ornithine [cytosol] + Phosphate [cytosol]. Ornithine transport via ABC system (periplasm) (EC 3.6.3.21), encoded by argT [S2521] and hisM [S2518] and hisP [S2517] and hisQ [S2519]. Rhea 29883, 29885; MetaNetX MNXR102222.
- H+ [periplasm] + Putrescine [periplasm] → H+ [cytosol] + Putrescine [cytosol]. Putrescine transport in via proton symport, encoded by ycjJ [S1383] or potE [S0615]. Rhea 28891, 28892; MetaNetX MNXR103340.
- H+ [periplasm] + Phenylpropanoate [periplasm] ⇌ H+ [cytosol] + Phenylpropanoate [cytosol]. 3-phenylpropionate transport via proton symport, reversible (periplasm), encoded by hcaT [S2755]. MetaNetX MNXR103135.
- Pyridoxamine [periplasm] → Pyridoxamine [cytosol]. Pyridoxamine import, no gene assigned. Rhea 28468, 28467; MetaNetX MNXR103358.
- Pyridoxine [periplasm] → Pyridoxine [cytosol]. Pyridoxine import, no gene assigned. Rhea 28472, 28470; MetaNetX MNXR103364.
- Pyridoxal [periplasm] → Pyridoxal [cytosol]. Pyridoxal import, no gene assigned. Rhea 28462, 28465; MetaNetX MNXR103370.
- H+ [periplasm] + L-Serine [periplasm] ⇌ H+ [cytosol] + L-Serine [cytosol]. L-serine reversible transport via proton symport (periplasm), encoded by sdaC [S3005] or tdcC [S3368]. Rhea 28888, 28887; MetaNetX MNXR104352.
- Sodium [periplasm] + L-Serine [periplasm] → Sodium [cytosol] + L-Serine [cytosol]. L-serine via sodium symport (periplasm), encoded by ygjU [S3336]. Rhea 29576, 29577; MetaNetX MNXR104346.
- H+ [periplasm] + Shikimate [periplasm] → H+ [cytosol] + Shikimate [cytosol]. Shikimate transport in via proton symport (periplasm), encoded by shiA [S4834]. Rhea 28973, 28972; MetaNetX MNXR104393.
- Phosphoenolpyruvate [cytosol] + Sucrose [periplasm] → Pyruvate [cytosol] + Sucrose 6-phosphate [cytosol]. Sucrose transport via PEP:Pyr  (periplasm), encoded by crr [S2618] and S2630 and ptsH [S2616] and ptsI [S2617]. MetaNetX MNXR104643.
- ATP [cytosol] + H2O [cytosol] + Sulfoacetate [periplasm] → ADP [cytosol] + H+ [cytosol] + Phosphate [cytosol] + Sulfoacetate [cytosol]. Sulfoacetate transport via ABC system (periplasm), encoded by ycbO [S1000] and ycbE [S0994] and ssuC. MetaNetX MNXR104645.
- 3 H+ [periplasm] + D-tartrate [periplasm] → 3 H+ [cytosol] + D-tartrate [cytosol]. D-tartrate transport via proton symport (3 H) (periplasm), encoded by dcuB [S3630]. MetaNetX MNXR104725.
- ATP [cytosol] + H2O [cytosol] + Taurine [periplasm] → ADP [cytosol] + H+ [cytosol] + Phosphate [cytosol] + Taurine [cytosol]. Taurine transport via ABC system (periplasm) (EC 3.6.3.36), encoded by tauA [S0274] and tauB [S0273] and tauC [S0272]. Rhea 14614, 14615; MetaNetX MNXR104732.
- Protein disulfide isomerase II (oxidized) [periplasm] + Fused thiol:disulfide interchange protein (reduced) [cytosol] → Protein disulfide isomerase II (reduced) [periplasm] + Fused thiol:disulfide interchange protein (oxidized) [cytosol]. Thiol:disulfide reductase (DsbC), encoded by dsbC [S3078] and dsbD [S4557]. MetaNetX MNXR104764.
- Fused thiol:disulfide interchange protein (reduced) [cytosol] + Periplasmic disulfide isomerase/thiol-disulphide oxidase (oxidized) [periplasm] → Fused thiol:disulfide interchange protein (oxidized) [cytosol] + Periplasmic disulfide isomerase/thiol-disulphide oxidase (reduced) [periplasm]. Thiol:disulfide reductase (DsbG), encoded by dsbD [S4557] and dsbG [S0528]. MetaNetX MNXR104765.
- H+ [periplasm] + Thymidine [periplasm] → H+ [cytosol] + Thymidine [cytosol]. Thymidine transport in via proton symport (periplasm), encoded by nupC [S2598] or nupG [S3164]. Rhea 29957, 29958; MetaNetX MNXR104818.
- ATP [cytosol] + H2O [cytosol] + Thiamin [periplasm] → ADP [cytosol] + H+ [cytosol] + Phosphate [cytosol] + Thiamin [cytosol]. Thiamine transport via ABC system (periplasm), encoded by tbpA [S0065] and yabK [S0064] and yabJ [S0063]. MetaNetX MNXR138862.
- Phosphoenolpyruvate [cytosol] + Trehalose [periplasm] → Pyruvate [cytosol] + Alpha,alpha'-Trehalose 6-phosphate [cytosol]. Trehalose transport via PEP:Pyr PTS (periplasm) (EC 2.7.1.69), encoded by crr [S2618] and ptsH [S2616] and ptsI [S2617] and treB [S4512]. MetaNetX MNXR104931.
- H+ [periplasm] + Thymine [cytosol] → H+ [cytosol] + Thymine [periplasm]. Thymine transport out via proton antiport (periplasm), no gene assigned. MetaNetX MNXR104854.
- H+ [periplasm] + L-Tryptophan [periplasm] ⇌ H+ [cytosol] + L-Tryptophan [cytosol]. L-tryptophan reversible transport via proton symport (periplasm), encoded by mtr [S3419] or tnaB [S4018] or yddG [S1885] or aroP [S0111]. Rhea 28882, 28881; MetaNetX MNXR104950.
- H+ [periplasm] + L-Tyrosine [periplasm] ⇌ H+ [cytosol] + L-Tyrosine [cytosol]. L-tyrosine reversible transport via proton symport (periplasm), encoded by yddG [S1885] or tyrP [S2046] or aroP [S0111] or pheP [S0491]. Rhea 28876, 28875; MetaNetX MNXR105003.
- H+ [periplasm] + Uracil [periplasm] → H+ [cytosol] + Uracil [cytosol]. Uracil transport in via proton symport (periplasm), encoded by uraA [S2690]. Rhea 29242, 29239; MetaNetX MNXR105148.
- H+ [periplasm] + Uracil [periplasm] ⇌ H+ [cytosol] + Uracil [cytosol]. Uracil transport in via proton symport (periplasm), encoded by ycdG [S1079]. Rhea 29242, 29239; MetaNetX MNXR105148.
- Urea [periplasm] ⇌ Urea [cytosol]. Urea transport via facilitate diffusion (periplasm), encoded by glpF [S3742]. Rhea 32802, 32799; MetaNetX MNXR105156.
- H+ [periplasm] + Uridine [periplasm] → H+ [cytosol] + Uridine [cytosol]. Uridine transport in via proton symport (periplasm), encoded by nupC [S2598] or nupG [S3164]. Rhea 29953, 29954; MetaNetX MNXR105166.
- ATP [cytosol] + H2O [cytosol] + L-Valine [periplasm] → ADP [cytosol] + H+ [cytosol] + Phosphate [cytosol] + L-Valine [cytosol]. L-valine transport via ABC system (periplasm), encoded by livF [S4291] and livG [S4290] and livH [S4288] and livJ [S4285] and livM [S4289]. Rhea 29805, 29803; MetaNetX MNXR105187.
- H+ [periplasm] + L-Valine [periplasm] ⇌ H+ [cytosol] + L-Valine [cytosol]. L-valine reversible transport via proton symport (periplasm), encoded by brnQ [S0346] or (ygaH [S2897] and S2896). MetaNetX MNXR105188.
- H+ [periplasm] + Xanthine [periplasm] → H+ [cytosol] + Xanthine [cytosol]. Xanthine transport in via proton symport (periplasm), encoded by yicE [S4075]. Rhea 29663, 29665; MetaNetX MNXR105227.
- Xanthine [periplasm] ⇌ Xanthine [cytosol]. Xanthine reversible transport (periplasm), no gene assigned. MetaNetX MNXR105226.
- 1-deoxy-D-xylulose [periplasm] + H+ [periplasm] → 1-deoxy-D-xylulose [cytosol] + H+ [cytosol]. 1-deoxy-d-xyluose transport, no gene assigned. MetaNetX MNXR97834.
- ATP [cytosol] + H2O [cytosol] + D-Xylose [periplasm] → ADP [cytosol] + H+ [cytosol] + Phosphate [cytosol] + D-Xylose [cytosol]. D-xylose transport via ABC system (periplasm), encoded by xylF [S4159] and xylG [S4158] and xylH [S4157]. Rhea 29902, 29900; MetaNetX MNXR105268.
- H+ [periplasm] + D-Xylose [periplasm] → H+ [cytosol] + D-Xylose [cytosol]. D-xylose transport in via proton symport (periplasm), encoded by xylE [S3557]. Rhea 28959, 28960; MetaNetX MNXR105271.
- Glycerol [cytosol] ⇌ Glycerol [periplasm]. Glycerol transport via channel (periplasm), encoded by glpF [S3742] or thrL [S0001]. Rhea 29676, 29678; MetaNetX MNXR100343.
- Formaldehyde [periplasm] ⇌ Formaldehyde [cytosol]. Formaldehyde transport via diffusion (periplasm), encoded by thrL [S0001]. MetaNetX MNXR99238.
- Dimethyl sulfoxide [periplasm] ⇌ Dimethyl sulfoxide [cytosol]. Dimethyl sulfoxide transport via diffusion (periplasm), encoded by thrL [S0001]. Rhea 29700, 29701; MetaNetX MNXR97533.
- Methanol [periplasm] ⇌ Methanol [cytosol]. Methanol reversible transport via diffusion (periplasm), encoded by thrL [S0001]. Rhea 34873, 34872; MetaNetX MNXR101464.
- Acetaldehyde [periplasm] ⇌ Acetaldehyde [cytosol]. Acetaldehyde reversible transport (periplasm), encoded by thrL [S0001]. MetaNetX MNXR95212.
- H2O [periplasm] ⇌ H2O [cytosol]. H2O transport via diffusion (periplasm), encoded by thrL [S0001] or aqpZ [S0873]. Rhea 29668, 29669; MetaNetX MNXR98641.
- Hydrogen sulfide [cytosol] → Hydrogen sulfide [periplasm]. H2s transport (periplasm), encoded by thrL [S0001]. MetaNetX MNXR100494.
- Hydrogen [periplasm] ⇌ Hydrogen [cytosol]. Hydrogen transport diffusion (periplasm), encoded by thrL [S0001]. MetaNetX MNXR100495.
- Ethanol [periplasm] ⇌ Ethanol [cytosol]. Ethanol reversible transport via diffusion (periplasm), encoded by thrL [S0001]. Rhea 35269, 35267; MetaNetX MNXR97980.
- CO2 [periplasm] ⇌ CO2 [cytosol]. CO2 transporter via diffusion (periplasm), encoded by thrL [S0001]. MetaNetX MNXR96810.
- 4-Hydroxy-L-threonine [periplasm] + H+ [periplasm] ⇌ 4-Hydroxy-L-threonine [cytosol] + H+ [cytosol]. 4-hydroxy-L-threonine transport, encoded by tdcC [S3368]. MetaNetX MNXR95026.
- L-Arabinose [periplasm] + H+ [periplasm] ⇌ L-Arabinose [cytosol] + H+ [cytosol]. L-arabinose transport via proton symport (periplasm), encoded by araE [S3049]. MetaNetX MNXR95936.
- L-Arabinose [cytosol] + H+ [periplasm] → L-Arabinose [periplasm] + H+ [cytosol]. L-arabinose transport via proton antiport (periplasm), encoded by ydeA [S1693]. MetaNetX MNXR95937.
- 1,5-Diaminopentane [cytosol] + H+ [periplasm] + L-Lysine [periplasm] → 1,5-Diaminopentane [periplasm] + H+ [cytosol] + L-Lysine [cytosol]. Lysine/Cadaverine antiporter (periplasm), encoded by S4552. MetaNetX MNXR96445.
- H+ [periplasm] + L-Lysine [cytosol] → H+ [cytosol] + L-Lysine [periplasm]. L-lysine transport out via proton antiport (cytoplasm to periplasm), encoded by yggA [S3108]. MetaNetX MNXR101267.
- ATP [cytosol] + H2O [cytosol] + L-Lysine [periplasm] → ADP [cytosol] + H+ [cytosol] + L-Lysine [cytosol] + Phosphate [cytosol]. L-lysine transport via ABC system (periplasm) (EC 3.6.3.21), encoded by argT [S2521] and hisM [S2518] and hisP [S2517] and hisQ [S2519]. Rhea 29887, 29888; MetaNetX MNXR101265.
- H+ [periplasm] + L-Lysine [periplasm] → H+ [cytosol] + L-Lysine [cytosol]. L-lysine transport in via proton symport (periplasm), encoded by lysP [S2370]. Rhea 28913, 28914; MetaNetX MNXR101266.
- Citrate [cytosol] + H+ [periplasm] → Citrate [periplasm] + H+ [cytosol]. Citrate transport out via proton antiport (periplasm), no gene assigned. MetaNetX MNXR96747.
- Citrate [periplasm] + Succinate [cytosol] → Citrate [cytosol] + Succinate [periplasm]. Citrate transport via succinate antiport (periplasm), encoded by citT. Rhea 28837, 28836; MetaNetX MNXR96752.
- Succinate [cytosol] + L-tartrate [periplasm] ⇌ Succinate [periplasm] + L-tartrate [cytosol]. Tartrate/succinate antiporter (periplasm), encoded by ygjE [S3309]. Rhea 29259, 29260; MetaNetX MNXR104723.
- 2 H+ [periplasm] + Succinate [periplasm] → 2 H+ [cytosol] + Succinate [cytosol]. Succinate transport via proton symport (2 H) (periplasm), encoded by dctA [S4207]. Rhea 29305, 29306; MetaNetX MNXR104620.
- Succinate [cytosol] + D-tartrate [periplasm] → Succinate [periplasm] + D-tartrate [cytosol]. Succinate:D-tartrate antiporter (periplasm), encoded by dcuB [S3630]. Rhea 34763, 34764; MetaNetX MNXR104642. Closed in the default model.
- 3 H+ [periplasm] + Succinate [periplasm] → 3 H+ [cytosol] + Succinate [cytosol]. Succintate transport via proton symport (3 H) (periplasm), encoded by dcuB [S3630] or dcuA [S4559]. MetaNetX MNXR104621.
- L-Aspartate [periplasm] + Succinate [cytosol] → L-Aspartate [cytosol] + Succinate [periplasm]. Succinate:aspartate antiporter (periplasm), encoded by dcuA [S4559] or dcuB [S3630] or dcuC [S0682]. Rhea 29343, 29345; MetaNetX MNXR104611. Closed in the default model.
- H+ [periplasm] + Succinate [cytosol] → H+ [cytosol] + Succinate [periplasm]. Succinate transport out via proton antiport (periplasm), no gene assigned. MetaNetX MNXR104623.
- Fumarate [periplasm] + Succinate [cytosol] → Fumarate [cytosol] + Succinate [periplasm]. Succinate:fumarate antiporter (periplasm), encoded by dcuB [S3630] or dcuC [S0682] or dcuA [S4559]. Rhea 29326, 29324; MetaNetX MNXR104633. Closed in the default model.
- L-Malate [periplasm] + Succinate [cytosol] → L-Malate [cytosol] + Succinate [periplasm]. Succinate:malate antiporter (periplasm), encoded by dcuA [S4559] or dcuB [S3630] or dcuC [S0682]. Rhea 29329, 29327; MetaNetX MNXR97456. Closed in the default model.
- H+ [periplasm] + L-Malate [cytosol] → H+ [cytosol] + L-Malate [periplasm]. L-malate transport out via proton antiport (periplasm), no gene assigned. MetaNetX MNXR101373.
- 2 H+ [periplasm] + L-Malate [periplasm] → 2 H+ [cytosol] + L-Malate [cytosol]. Malate transport via proton symport (2 H) (periplasm), encoded by dctA [S4207]. Rhea 29341, 29340; MetaNetX MNXR101370.
- 3 H+ [periplasm] + L-Malate [periplasm] → 3 H+ [cytosol] + L-Malate [cytosol]. Malate transport via proton symport (3 H) (periplasm), encoded by dcuB [S3630] or dcuA [S4559]. MetaNetX MNXR101371.
- ATP [cytosol] + L-Cysteine [cytosol] + H2O [cytosol] → ADP [cytosol] + L-Cysteine [periplasm] + H+ [cytosol] + Phosphate [cytosol]. L-cysteine export via ABC system (cytoplasm to periplasm) (EC 3.6.3.21), encoded by cydC [S0886] and cydD [S0887]. Rhea 32796, 32797; MetaNetX MNXR97026.
- ATP [cytosol] + L-Cysteine [periplasm] + H2O [cytosol] → ADP [cytosol] + L-Cysteine [cytosol] + H+ [cytosol] + Phosphate [cytosol]. L-cysteine uptake via ABC system (periplasm) (EC 3.6.3.21), no gene assigned. Rhea 32798, 32796; MetaNetX MNXR97025.
- L-Cysteine [cytosol] → L-Cysteine [periplasm]. L-cysteine export via facilitated transport, encoded by yfiK [S2813] or ydeD [S1688]. Rhea 29655, 29656; MetaNetX MNXR97029.
- ATP [cytosol] + D-Carnitine [periplasm] + H2O [cytosol] → ADP [cytosol] + D-Carnitine [cytosol] + H+ [cytosol] + Phosphate [cytosol]. D-carnitine transport via ABC system (periplasm), encoded by proV [S2891] and proW [S2892] and proX [S2893]. MetaNetX MNXR96902.
- D-Carnitine [periplasm] + H+ [periplasm] ⇌ D-Carnitine [cytosol] + H+ [cytosol]. D-carnitine outward transport (H+ antiport), encoded by proP [S3618]. MetaNetX MNXR96903.
- D-Carnitine [cytosol] + L-Carnitine [periplasm] → D-Carnitine [periplasm] + L-Carnitine [cytosol]. L-carnitine/D-carnitine antiporter (periplasm), encoded by caiT [S0039]. MetaNetX MNXR96909.
- Formate [periplasm] + H+ [periplasm] → Formate [cytosol] + H+ [cytosol]. Formate transport via proton symport (uptake only, periplasm), encoded by focA [S0963]. MetaNetX MNXR99621.
- Formate [cytosol] → Formate [periplasm]. Formate transport via diffusion (cytoplasm to periplasm), encoded by focA [S0963]. Rhea 29681, 29680; MetaNetX MNXR99620.
- ATP [cytosol] + Reduced glutathione [cytosol] + H2O [cytosol] → ADP [cytosol] + Reduced glutathione [periplasm] + H+ [cytosol] + Phosphate [cytosol]. Glutathione export via ABC system (cytoplasm to periplasm), encoded by cydC [S0886] and cydD [S0887]. Rhea 29788, 29791; MetaNetX MNXR100447.
- ATP [cytosol] + Reduced glutathione [periplasm] + H2O [cytosol] → ADP [cytosol] + Reduced glutathione [cytosol] + H+ [cytosol] + Phosphate [cytosol]. Reduced glutathione via ABC system (periplasm), encoded by S0822 and S0823 and S0824 and S0825. Rhea 29788, 29787; MetaNetX MNXR100448.
- H+ [periplasm] + Melibiose [periplasm] → H+ [cytosol] + Melibiose [cytosol]. Melibiose transport in via symport (periplasm), encoded by melB [S3627]. MetaNetX MNXR138587.
- H+ [periplasm] + Melibiose [cytosol] → H+ [cytosol] + Melibiose [periplasm]. Melibiose transport in via antiport (periplasm), encoded by ydeA [S1693]. MetaNetX MNXR138588.
- ATP [cytosol] + H2O [cytosol] + Spermidine [periplasm] → ADP [cytosol] + H+ [cytosol] + Phosphate [cytosol] + Spermidine [cytosol]. Spermidine transport via ABC system (periplasm) (EC 3.6.3.31), encoded by potA [S1208] and potB [S1207] and potC [S1206] and potD [S1205]. Rhea 30000, 29999; MetaNetX MNXR104494.
- H+ [periplasm] + Spermidine [cytosol] → H+ [cytosol] + Spermidine [periplasm]. Spermidine transport out via proton antiport (periplasm), encoded by S1752 and S1753. Rhea 28737, 28738; MetaNetX MNXR104497.
- ATP [cytosol] + H2O [cytosol] + L-Threonine [periplasm] → ADP [cytosol] + H+ [cytosol] + Phosphate [cytosol] + L-Threonine [cytosol]. L-threonine transport via ABC system (periplasm), encoded by livF [S4291] and livG [S4290] and livH [S4288] and livJ [S4285] and livM [S4289]. MetaNetX MNXR104849.
- H+ [periplasm] + L-Threonine [cytosol] → H+ [cytosol] + L-Threonine [periplasm]. L-threonine efflux transport via proton antiport (periplasm), encoded by ybiF [S0806] or yigJ [S3854]. Rhea 28997, 28998; MetaNetX MNXR104851.
- H+ [periplasm] + L-Threonine [periplasm] ⇌ H+ [cytosol] + L-Threonine [cytosol]. L-threonine reversible transport via proton symport (periplasm), encoded by tdcC [S3368]. Rhea 28886, 28885; MetaNetX MNXR104850.
- Sodium [periplasm] + L-Threonine [periplasm] → Sodium [cytosol] + L-Threonine [cytosol]. L-threonine  via sodium symport (periplasm), encoded by ygjU [S3336]. MetaNetX MNXR104842.